Left side:
- N-methylmescaline [N-methylmescalinium]: CHEBI:231781; formula C12H20NO3, charge 1; SMILES C[NH2+]CCc1cc(OC)c(OC)c(OC)c1
- S-adenosyl-L-methionine [S-adenosyl-L-methionine zwitterion]: CHEBI:59789; formula C15H23N6O5S, charge 1; SMILES C[S+](CC[C@H]([NH3+])C(=O)[O-])C[C@H]1O[C@@H](n2cnc3c(N)ncnc32)[C@H](O)[C@@H]1O
Right side:
- N,N-dimethylmescaline [N,N-dimethylmescalinium]: CHEBI:231782; formula C13H22NO3, charge 1; SMILES COc1cc(CC[NH+](C)C)cc(OC)c1OC
- S-adenosyl-L-homocysteine [S-adenosyl-L-homocysteine zwitterion]: CHEBI:57856; formula C14H20N6O5S, charge 0; SMILES Nc1ncnc2c1ncn2[C@@H]1O[C@H](CSCC[C@H]([NH3+])C(=O)[O-])[C@@H](O)[C@H]1O
- H(+) [hydron]: CHEBI:15378; formula H, charge 1; SMILES [H+]
Reaction SMILES (left to right): C[NH2+]CCC1=CC(OC)=C(OC)C(OC)=C1.C[S+](CC[C@H]([NH3+])C(=O)[O-])C[C@H]1O[C@@H](N2C=NC3=C2N=CN=C3N)[C@H](O)[C@@H]1O>>COC1=CC(CC[NH+](C)C)=CC(OC)=C1OC.NC1=NC=NC2=C1N=CN2[C@@H]1O[C@H](CSCC[C@H]([NH3+])C(=O)[O-])[C@@H](O)[C@H]1O.[H+]
Status: approved, chemically balanced.

Enzymes curated in Swiss-Prot (1 proteins, 1 organisms):
- Lophophora williamsii (Peyote) (Echinocactus williamsii): NMT1, Tyramine N-methyltransferase 1 (A0AA51VIL7; physiological direction left-to-right; experimental; PMID:38835170)

Literature: PMID:38835170

These participants make up RHEA:81039: N-methylmescaline + S-adenosyl-L-methionine = N,N-dimethylmescaline + S-adenosyl-L-homocysteine + H(+)
